Automatic matches of the figure's words to Homo sapiens gene names (unchecked): STS

Caption: For each gene, the upper squares represent ‘Jingxiu’ and the lower squares ‘Jingyan’, while the number of squares represents the copy number of each gene. Different colors represent down-regulated or up-regulated genes in ‘Jingxiu’ and ‘Jingyan’ berry skin (sunlight exclusion versus exposure) with log2 ratio≥2 at P<0.0001.
Paper: Genome-Wide Transcriptional Profiles of the Berry Skin of Two Red Grape Cultivars (Vitis vinifera) in Which Anthocyanin Synthesis Is Sunlight-Dependent or -Independent. Ben-Hong Wu, et al. PLoS One. 2014;9(8):e105959. PMC4144973, F4
Pathway figure: Genome-Wide Transcriptional Profiles of the Berry Skin of Two Red Grape Cultivars (Vitis vinifera) in Which Anthocyanin Synthesis Is Sunlight-Dependent or -Independent
